uncharacterized protein
KEGG ortholog K09764

Functional classification
KEGG Orthology (KO) > Not Included in Pathway or Brite > Poorly characterized > Function unknown

Genes in model organisms
Bacillus subtilis subsp. subtilis 168: ylxP
Mycobacterium tuberculosis H37Rv: Rv2117

Cross-references
COG: COG1550
